Type: synthetic organic

Targets:
1. tankyrase [TNKS] (inhibitor, inhibition, selective; pIC50 8.2; human; PMID 35849876)
2. tankyrase 2 [TNKS2] (inhibitor, inhibition; pIC50 8.5; human; PMID 35849876)

Ligand: basroparib